Pentose phosphate pathway (PPP) is a metabolic pathway involved in the onset of cisplatin resistance
The Pentose Phosphate Pathway and Its Involvement in Cisplatin Resistance. Isabella Giacomini, et al. Int J Mol Sci. 2020 Feb;21(3):937. PMC7036764, F1

The pentose phosphate pathway (PPP) is a metabolic pathway involved in the onset of cisplatin resistance. The oxidative branch (red frames) comprises three reactions: the first one involves the enzyme glucose 6-phosphate dehydrogenase (G6PD); the second reaction is catalyzed by phosphogluconolactonase (6PGL); the third reaction involves the enzyme 6-phosphogluconate dehydrogenase (6PGD). The non-oxidative branch (green frames) comprises other reactions and the enzymes involved are transketolase (TKT) and transaldolase (TAL).

Automatic matches of the figure's words to Homo sapiens gene names (unchecked): G6PD, PGLS, TKT
